Organism: Methanopyrus kandleri (strain AV19 / DSM 6324 / JCM 9639 / NBRC 100938)

Member: 2-phospho-L-lactate guanylyltransferase, gene cofC (MK0587), UniProt Q8TXS3, EC 2.7.7.68
  (2S)-2-phospholactate + GTP + H(+) = (2S)-lactyl-2-diphospho-5'-guanosine + diphosphate [RHEA:63424]
  Function: Guanylyltransferase that catalyzes the activation of (2S)-2-phospholactate (2-PL) as (2S)-lactyl-2-diphospho-5'-guanosine, via the condensation of 2-PL with GTP. It is involved in the biosynthesis of coenzyme F420, a hydride carrier cofactor.
  Evidence for the pathway: by sequence model
Member: 2-phospho-L-lactate transferase, gene cofD (MK1489), UniProt Q8TVA3, EC 2.7.8.28
  (2S)-lactyl-2-diphospho-5'-guanosine + 7,8-didemethyl-8-hydroxy-5-deazariboflavin = oxidized coenzyme F420-0 + GMP + H(+) [RHEA:63444]
  Cofactors: Mg(2+)
  Function: Catalyzes the transfer of the 2-phospholactate moiety from (2S)-lactyl-2-diphospho-5'-guanosine to 7,8-didemethyl-8-hydroxy-5-deazariboflavin (FO) with the formation of oxidized coenzyme F420-0 and GMP.
  Evidence for the pathway: by sequence model
Member: Coenzyme F420:L-glutamate ligase, gene cofE (MK0971), UniProt Q8TWR1, EC 6.3.2.31, 6.3.2.34
  oxidized coenzyme F420-0 + GTP + L-glutamate = oxidized coenzyme F420-1 + GDP + phosphate + H(+) [RHEA:30555]
  oxidized coenzyme F420-1 + GTP + L-glutamate = oxidized coenzyme F420-2 + GDP + phosphate + H(+) [RHEA:30523]
  Cofactors: Mg(2+), Mn(2+), K(+)
  Function: Catalyzes the GTP-dependent successive addition of two or more gamma-linked L-glutamates to the L-lactyl phosphodiester of 7,8-didemethyl-8-hydroxy-5-deazariboflavin (F420-0) to form coenzyme F420-0-glutamyl-glutamate (F420-2) or polyglutamated F420 derivatives.
  Evidence for the pathway: by sequence model

Pathway: coenzyme F420 biosynthesis (cofactor biosynthesis) in Methanopyrus kandleri (strain AV19 / DSM 6324 / JCM 9639 / NBRC 100938).
